19-dehydroxyl-3-epi-arthripenoid A biosynthetic gene cluster (FunBGCs FBGC00155)

Organism: Bipolaris sorokiniana 11134
Core enzymes: NR-PKS, HR-PKS, TC (SHC/OSC), PT (UbiA)

Genes, in cluster order
- ccqA (QIS92917.1; 520 aa, -): cytochrome P450 monooxygenase CcqA
- ccqB (QIS92918.1; 198 aa, +): NADPH-dependent FMN reductase CcqB
- ccqC (QIS92919.1; 755 aa, -): FAD-dependent monooxygenase CcqC
- ccqD (QIS92920.1; 421 aa, +): FAD-dependent monooxygenase CcqD
- ccqE (QIS92921.1; 718 aa, -): terpene cyclase CcqE
- ccqF (QIS92921.1; 2463 aa, -): polyketide synthase CcqF
- ccqG (QIS92922.1; 1990 aa, +): polyketide synthase CcqG
- ccqH (QIS92923.1; 306 aa, +): UbiA-like prenyltransferase CcqH
- ccqI (QIS92924.1; 485 aa, -): transcription factor CcqI
- ccqJ (QIS92924.1; 669 aa, -): transcription factor CcqJ
- ccqK (QIS92925.1; 440 aa, -): acetyltransferase CcqK
- ccqL (QIS92926.1; 259 aa, +): short-chain dehydrogenase/reductase CcqL
- ccqM (QIS92927.1; 753 aa, -): FAD-dependent monooxygenase CcqM

References: PMID 32215711, doi:10.1007/s00253-020-10522-1